Caption: The thyrotropin receptor (TSH-R) is the main autoantigen in Graves’ hyperthyroidism and associated eye disease. TSH-R peptides are ingested by antigen-presenting cells (APC) through phagocytosis and expressed through MHC class II. T-helper cells recognize the antigen, by binding with the T-cell receptor, along with CD154 to its ligand CD40 on the surface of the APC. The activated T-helper cells bind to B-cells, transforming them into TSH-R antibody-secreting plasma cells through inflammatory cytokines interleukin II and gamma interferon. The synthesized TSAb bind to the TSH-R expressed by thyrocytes and orbital target cells (fibroblasts, pre-adipocytes), activating the Gαs adenylyl cyclase (AC) pathway. This stimulates protein kinase A which induces gene activation through the cAMP responsive element binding (CREB) protein. Additionally, the Gαq protein kinase C (PKC) pathway activates protein kinase B (Akt) inducing the mammalian target of rapamycin (mTOR) further inducing gene expression. The induction of gene expression lead to differentiation into pre-adipocytes and synthesis of hydrophilic mucopolysaccharides (glycosaminoglycans), hence leading to edema and later fibrosis in the orbital space, resulting in the clinical phenotype of thyroid eye disease.
Paper: Stimulatory Thyrotropin Receptor Antibodies Are a Biomarker for Graves’ Orbitopathy. Augustine George, et al. Front Endocrinol (Lausanne). 2020;11:629925. PMC7885640, F1
Pathway figure: Thyrotropin receptor (TSH-R) is the main autoantigen in Graves’ hyperthyroidism and associated eye disease
